# non-specific serine/threonine protein kinase
EC 2.7.11.1
Class: Transferases > Transferring phosphorus-containing groups > Protein-serine/threonine kinases
Systematic name: ATP:protein phosphotransferase (non-specific)
Also called: A-kinase; AP50 kinase; ATP-protein transphosphorylase; calcium-dependent protein kinase C; calcium/phospholipid-dependent protein kinase; cAMP-dependent protein kinase; cAMP-dependent protein kinase A; casein kinase; casein kinase (phosphorylating); casein kinase 2; casein kinase I; casein kinase II; cGMP-dependent protein kinase; CK-2; CKI; CKII; cyclic AMP-dependent protein kinase; cyclic AMP-dependent protein kinase A; cyclic monophosphate-dependent protein kinase; cyclic nucleotide-dependent protein kinase; cyclin-dependent kinase; cytidine 3',5'-cyclic monophosphate-responsive protein kinase; dsk1; glycogen synthase a kinase; glycogen synthase kinase; HIPK2; Hpr kinase; hydroxyalkyl-protein kinase; hydroxyalkyl-protein kinase; M phase-specific cdc2 kinase; mitogen-activated S6 kinase; p82 kinase; phosphorylase b kinase kinase; PKA; protein glutamyl kinase; protein kinase (phosphorylating); protein kinase A; protein kinase CK2; protein kinase p58; protein phosphokinase; protein serine kinase; protein serine-threonine kinase; protein-aspartyl kinase; protein-cysteine kinase; protein-serine kinase; Prp4 protein kinase; Raf kinase; Raf-1; ribosomal protein S6 kinase II; ribosomal S6 protein kinase; serine kinase; serine protein kinase; serine-specific protein kinase; serine(threonine) protein kinase; serine/threonine protein kinase; STK32; T-antigen kinase; threonine-specific protein kinase; twitchin kinase; type-2 casein kinase; betaIIPKC; epsilon PKC; Wee 1-like kinase; Wee-kinase; WEE1Hu

[Reaction]
- ATP + a protein = ADP + a phosphoprotein

[Reactions in KEGG]
- ATP + Protamine <=> ADP + O-Phosphoprotamine (R03632)
- ATP + Protein <=> ADP + Phosphoprotein (R00162)

[Substrates]
- ATP; protein

[Products]
- ADP; phosphoprotein

[Comment]
- This is a heterogeneous group of serine/threonine protein kinases that do not have an activating compound and are either non-specific or their specificity has not been analysed to date.

[Orthologs]
- protein brassinosteroid insensitive 1 (BRI1, K13415): Arabidopsis BRI1
- aurora kinase, other (AURKX, K08850): budding yeast IPL1; Arabidopsis AUR2, AUR3, AUR1
- aurora kinase B (AURKB, K11479): human AURKB
- somatic embryogenesis receptor kinase 4 (SERK4, BKK1, K13417): Arabidopsis SERK4
- serine/threonine-protein kinase NIM1 (NIM1, K16310): human NIM1K
- Poxviridae serine/threonine-protein kinase 2 (VPK2, K21518)
- eukaryotic translation initiation factor 2-alpha kinase 1 (EIF2AK1, K16194): human EIF2AK1
- serine/threonine-protein kinase OSR1/STK39 (OXSR1, STK39, K08835): human STK39, OXSR1; Arabidopsis AT1G70430, AT1G79640, AT5G14720
- serine/threonine-protein kinase 24/25/MST4 (STK24_25_MST4, K08838): human STK25, STK26, STK24; Arabidopsis ATMAP4K_ALPHA1, AT3G15220
- DDB1- and CUL4-associated factor 1 (DCAF1, VPRBP, K11789): human DCAF1; Arabidopsis DCAF1
- transcription initiation factor TFIID subunit 1 (TAF1, K03125): human TAF1L, TAF1; Arabidopsis HAF01, HAF2
- RAF proto-oncogene serine/threonine-protein kinase (RAF1, K04366): human RAF1
- activated CDC42 kinase 1 (TNK2, ACK1, K08886): human TNK2
- vaccinia related kinase (VRK, K08816): human VRK3, VRK1, VRK2
- serine/threonine-protein kinase MRCK (CDC42BP, K16307): human CDC42BPG, CDC42BPA, CDC42BPB
- shaggy-related protein kinase (ASK1_3_5, K27413): Arabidopsis ATSK12, SK13, SK_11
- transient receptor potential cation channel subfamily M member 6 (TRPM6, CHAK2, K04981): human TRPM6
- leucine-rich repeat kinase 1 (LRRK1, K08843): human LRRK1
- kalirin (KALRN, K15048): human KALRN
- serine/threonine-protein kinase CHEK2 (CHEK2, K06641): human CHEK2; budding yeast DUN1
- A-Raf proto-oncogene serine/threonine-protein kinase (ARAF, ARAF1, K08845): human ARAF
- LIM domain kinase 2 (LIMK2, K05744): human LIMK2
- casein kinase 1, epsilon (CSNK1E, K08960): human TPTEP2-CSNK1E, CSNK1E; Arabidopsis ADK1, CKL13, ckl10, CKI1, CKL6, ckl8, ckl7
- receptor-interacting serine/threonine-protein kinase 2 (RIPK2, K08846): human RIPK2
- serine/threonine-protein kinase mTOR (MTOR, FRAP, K07203): human MTOR; budding yeast TOR1, TOR2; Arabidopsis TOR
- meiosis induction protein kinase IME2/SME1 (IME2, K12765): budding yeast IME2
- Alphabaculovirus probable serine/threonine-protein kinase 2 (PK2, K26447)
- STE20-like kinase (SLK, K08836): human SLK
- interleukin-1 receptor-associated kinase 3 (IRAK3, K04732): human IRAK3
- breakpoint cluster region protein (BCR1, BCR, K08878): human BCR
- Cytomegalovirus serine/threonine protein kinase UL97 (UL97, K26102)
- casein kinase II subunit alpha (CSNK2A, K03097): human CSNK2A1, CSNK2A2, CSNK2A3; budding yeast CKA1, CKA2; Arabidopsis AT2G23070, CKA3, CKA2, CKA1
- serine/threonine-protein kinase SRPK3 (SRPK3, STK23, K08832): human SRPK3; budding yeast SKY1; Arabidopsis AT2G17530, AT3G44850, SRPK4, AT4G35500, AT5G22840
- mitosis inhibitor protein kinase SWE1 (SWE1, K03114): budding yeast SWE1
- serine/threonine-protein kinase RsbT (rsbT, K17752)
- serine/threonine-protein kinase RsbW (anti-sigma-B/F factor) (rsbW, K04757)
- SNF1-activating kinase 1 (SAK1, K21157): budding yeast SAK1
- brassinosteroid insensitive 1-associated receptor kinase 1 (BAK1, K13416): Arabidopsis BAK1
- Poxviridae serine/threonine-protein kinase 1 (VPK1, K21506)
- serine/threonine-protein kinase TOS3 (TOS3, K21158): budding yeast TOS3
- serine/threonine-protein kinase Psk1 (PSK1, K22008): budding yeast YPK3
- mitogen-activated protein kinase kinase kinase kinase 2 (MAP4K2, GCK, K04414): human MAP4K2
- serine/threonine kinase 17 (STK17, K08804): human STK17B, STK17A
- triple functional domain protein (TRIO, K08810): human TRIO
- serine/threonine-protein kinase ULK4 (ULK4, K17545): human ULK4; Arabidopsis AT1G33940, AT5G18700
- bifunctional N6-L-threonylcarbamoyladenine synthase / protein kinase Bud32 (kae1-bud32, K15904)
- hormonally upregulated Neu-associated kinase (HUNK, K08797): human HUNK
- striated muscle-specific serine/threonine protein kinase (SPEG, K08809): human SPEG
- eukaryotic-like serine/threonine-protein kinase (prkC, stkP, K12132)
- extracellular serine/threonine protein kinase FAM20C (FAM20C, K21958): human FAM20C
- LRR receptor-like serine/threonine-protein kinase ERECTA (ER, K20718): Arabidopsis ER, ERL2, ERL1
- fused (FU, K06228): human STK36; Arabidopsis FU
- membrane-associated tyrosine- and threonine-specific cdc2-inhibitory kinase (PKMYT, K06633): human PKMYT1
- ribosomal protein S6 kinase alpha-4 (RPS6KA4, MSK2, K16510): human RPS6KA4
- LRR receptor-like serine/threonine-protein kinase EFR (EFR, K13428): Arabidopsis EFR
- serine/threonine-protein kinase haspin (GSG2, K16315): human HASPIN; budding yeast ALK2, ALK1; Arabidopsis Haspin
- calcium-dependent protein kinase (CPK, K13412): Arabidopsis CDPK1, CDPK2, AT1G49580, CPK33, CPK19, CPK30, CPK29, CPK6, CPK16, CPK24, CPK25, CPK20, CRK1, CPK14, CRK3, CPK2, AT3G19100, CPK9, AT3G49370, CRK, CPK13, AT3G56760, CPK32, CPK31, CPK27, CPK22, CPK21, CPK23, CPK4, CPK15, CDPK6, CPK5, CPK18, CPK26, CPK1, CPK17, CPK7, CPK34, CDPK19, CDPK9, AT5G24430, CPK28
- mitogen-activated protein kinase-activated protein kinase 2 (MAPKAPK2, K04443): human MAPKAPK2
- phytosulfokine receptor 2 (PSKR2, K27626): Arabidopsis PSKR2
- dystrophia myotonica-protein kinase (DMPK, K08788): human DMPK
- RIO kinase 2 (RIOK2, K07179): human RIOK2; budding yeast RIO2; Arabidopsis AT3G51270
- LIM domain kinase 1 (LIMK1, K05743): human LIMK1
- serine/threonine-protein kinase Nek11 (NEK11, K20880): human NEK11
- receptor-interacting serine/threonine-protein kinase 3 (RIPK3, K08847): human RIPK3
- MAP/microtubule affinity-regulating kinase (MARK, K08798): human MARK2, MARK1, MARK3, MARK4
- somatic embryogenesis receptor kinase 1 (SERK1, K13418): Arabidopsis SERK2, SERK1
- stage II sporulation protein AB (anti-sigma F factor) (spoIIAB, K06379)
- mitosis inducer protein kinase Cdr1 (CDR1, K18680)
- serine/threonine-protein kinase CLA4 (CLA4, K19833): budding yeast CLA4, SKM1
- serine/threonine-protein kinase Kist (UHMK1, KIS, K08877): human UHMK1
- serine/threonine-protein kinase CTR1 (CTR1, K14510): Arabidopsis CTR1
- integrin-linked kinase (ILK, K06272): human ILK
- SNF related kinase (SNRK, K08802): human SNRK
- shaggy-related protein kinase (ASK2_8, K27414): Arabidopsis AT3G61160, SK32
- serine/threonine-protein kinase 40 (STK40, SHIK, K16312): human STK40
- leucine-rich repeat kinase 2 (LRRK2, K08844): human LRRK2
- p21-activated kinase 2 (PAK2, K04410): human PAK2
- serine/threonine-protein kinase PpkA (ppkA, K11912)
- casein kinase 1, gamma (CSNK1G, K08958): human CSNK1G2, CSNK1G3, CSNK1G1
- serine/threonine-protein kinase OXI1 (OXI1, K20714): Arabidopsis AGC2-1, AT4G13000
- Lymphocryptovirus serine/threonine-protein kinase BGLF4 (BGLF4, K19455)
- maternal embryonic leucine zipper kinase (MELK, K08799): human MELK
- serine/threonine-protein kinase LATS1/2 (LATS1_2, Wts, K08791): human LATS2, LATS1
- ankyrin repeat and protein kinase domain-containing protein 1 (ANKK1, K16289): human ANKK1
- serum/glucocorticoid-regulated kinase 3 (SGK3, K13304): human C8orf44-SGK3, SGK3
- serine/threonine-protein kinase SRPK1 (SRPK1, K15409): human SRPK1
- mixed lineage kinase domain-like (MLKL, K08849): human MLKL
- serine/threonine-protein kinase SIK3 (SIK3, K19009): human SIK3
- casein kinase I homolog HRR25 (HRR25, K14758): budding yeast HRR25
- serine/threonine-protein kinase 31 (STK31, TDRD8, K16316): human STK31
- E3 ubiquitin-protein ligase KEG (KEG, K16279): Arabidopsis KEG
- casein kinase 1, delta (CSNK1D, K08959): human CSNK1D
- LRR receptor-like serine/threonine-protein kinase FLS2 (FLS2, K13420): Arabidopsis FLS2
- mitogen-activated protein kinase kinase kinase kinase 1 (MAP4K1, HPK1, K04408): human MAP4K1
- mitogen-activated protein kinase kinase kinase kinase 3 (MAP4K3, GLK, K04406): human MAP4K3
- aurora kinase A (AURKA, K11481): human AURKA
- interleukin-1 receptor-associated kinase 2 (IRAK2, K04731): human IRAK2
- p21-activated kinase 5 (PAK5, PAK7, K05736): human PAK5
- aurora kinase C (AURKC, K11480): human AURKC
- casein kinase 1 (CSNK1, CKI, K02218): budding yeast YCK1, YCK2; Arabidopsis CKL2, ckl5, AT4G08800, CK1, ckl12
- p21-activated kinase 4 (PAK4, K05734): human PAK4
- receptor-interacting serine/threonine-protein kinase 1 (RIPK1, RIP1, K02861): human RIPK1
- serine/threonine kinase 35 (STK35, PDIK1, K08859): human STK35
- BMP2 inducible kinase (BMP2K, BIKE, K08854): human BMP2K
- non-specific serine/threonine protein kinase (K08282): budding yeast MRK1; Arabidopsis AT1G25320, AT1G67510, AT2G01210
- serine/threonine-protein kinase ULK1 (ULK1, K21357): human ULK1
- RIO kinase 3 (RIOK3, SUDD, K08872): human RIOK3
- doublecortin-like kinase 3 (DCLK3, K17530): human DCLK3
- phytosulfokine receptor 1 (PSKR1, K27625): Arabidopsis PSKR1
- proto-oncogene serine/threonine-protein kinase Pim-2 (PIM2, K08806): human PIM2
- wee1-like protein kinase (WEE1, K06632): human WEE2, WEE1; Arabidopsis WEE1
- receptor protein kinase TMK (TMK, K00924): Arabidopsis AT1G24650, TMK1, AT2G01820, AT3G23750
- serine/threonine kinase PknH (pknH, K22893)
- AP2-associated kinase (AAK, K08853): human AAK1; budding yeast PRK1, ARK1; Arabidopsis AT2G32850
- thousand and one amino acid protein kinase (TAO, K04429): human TAOK3, TAOK1, TAOK2
- BR-signaling kinase (BSK, K14500): Arabidopsis BSK4, BSK11, BSK7, SSP, BSK3, BSK1, BSK8, BSK2
- meiosis-specific serine/threonine-protein kinase MEK1 (MEK1, K12776): budding yeast MEK1
- proto-oncogene serine/threonine-protein kinase Pim-3 (PIM3, K08807): human PIM3
- NUAK family, SNF1-like kinase (NUAK, K08800): human NUAK2, NUAK1
- PAS domain containing serine/threonine kinase (PASK, K08801): human PASK
- pto-interacting protein 1 (PTI1, K13436): Arabidopsis AT1G06700, AT1G48210, AT1G48220, AT2G30730, AT2G30740, AT2G43230, PTI1-4, AT3G17410, AT3G59350, AT3G62220
- serine/threonine kinase 38 (STK38, NDR, K08790): human STK38, STK38L; Arabidopsis AT1G03920, AT2G19400, AT2G20470, AT3G23310, AT4G14350, AT4G33080, AT5G09890
- serine/threonine kinase 33 (STK33, K08813): human STK33
- receptor-interacting serine/threonine-protein kinase 4 (RIPK4, K08848): human RIPK4
- DNA-dependent protein kinase catalytic subunit (PRKDC, K06642): human PRKDC
- serine/threonine-protein kinase KCC4 (KCC4, K18639): budding yeast KCC4
- serine/threonine kinase 32 (STK32, YANK, K08793): human STK32A, STK32C, STK32B
- serine-protein kinase ATM (ATM, TEL1, K04728): human ATM; budding yeast TEL1; Arabidopsis ATM
- mitogen-activated protein kinase-activated protein kinase 5 (MAPKAPK5, PRAK, K04442): human MAPKAPK5
- casein kinase I homolog 3 (YCK3, K19830): budding yeast YCK3
- serine/threonine kinase 10 (STK10, LOK, K08837): human STK10
- pollen receptor-like kinase (PRK, K28077): Arabidopsis PRK5, AT1G72460, PRK2A, PRK4, PRK3, AT4G31250, PRK6, PRK1
- serine/threonine-protein kinase SIK2 (SIK2, K16311): human SIK2
- Alphabaculovirus/Betabaculovirus serine/threonine-protein kinase 1 (PK1, K26450)
- casein kinase 1, alpha (CSNK1A, K08957): human CSNK1A1L, CSNK1A1
- tyrosine-sulfated glycopeptide receptor 1 (PSY1R, K27589): Arabidopsis PSY1R
- serine/threonine-protein kinase ULK3 (ULK3, K21358): human ULK3
- shaggy-related protein kinase (protein brassinosteroid insensitive 2) (ASK6_7_9, BIN2, K14502): Arabidopsis GSK1, SKdZeta, BIN2
- death-associated protein kinase (DAPK, K08803): human DAPK1, DAPK3, DAPK2
- serine/threonine-protein kinase MDS1/RIM11 (MDS1, RIM11, K12766): budding yeast RIM11
- Nik-related protein kinase (NRK, K16313): human NRK
- myosin III (MYO3, DFNB30, K08834): human MYO3B, MYO3A
- obscurin-RhoGEF (OBSCN, ARHGEF30, K17531): human OBSCN
- interleukin-1 receptor-associated kinase 1 (IRAK1, K04730): human IRAK1
- phototropin (PHOT, K20715): Arabidopsis PHOT1, PHOT2
- cell division control protein 7 (CDC7, K02214): human CDC7; budding yeast CDC7; Arabidopsis AT4G16970
- B-Raf proto-oncogene serine/threonine-protein kinase (BRAF, K04365): human BRAF
- p21-activated kinase 6 (PAK6, K05735): human BUB1B-PAK6, PAK6
- serine/threonine protein kinase SCH9 (SCH9, K19800): budding yeast SCH9
- sporulation-specific protein 1 (SPS1, K12771): budding yeast SPS1
- serine/threonine-protein kinase 11 (STK11, LKB1, K07298): human STK11
- serine/threonine-protein kinase ELM1 (ELM1, K16314): budding yeast ELM1
- TP53 regulating kinase and related kinases (TP53RK, PRPK, K08851): human TP53RK; budding yeast BUD32; Arabidopsis AT5G26110
- serine/threonine-protein kinase/endoribonuclease IRE2 (ERN2, K11715): human ERN2
- serum/glucocorticoid-regulated kinase 1 (SGK1, K13302): human SGK1
- TRAF2 and NCK interacting kinase (TNIK, K08840): human TNIK
- checkpoint serine/threonine-protein kinase (BUB1, K02178): human BUB1; budding yeast BUB1; Arabidopsis AT2G20635, BUBR1
- protein serine kinase H (PSKH, K08808): human PSKH1, PSKH2
- mitosis inducer protein kinase Cdr2 (CDR2, K18679)
- serine/threonine-protein kinase RCK2 (RCK2, CLK1, K23785): budding yeast RCK2
- cyclin G-associated kinase (GAK, K08855): human GAK
- transient receptor potential cation channel subfamily M member 7 (TRPM7, CHAK1, K04982): human TRPM7
- serine/threonine-protein kinase SMG1 (SMG1, K08873): human SMG1
- serine/threonine-protein kinase SRPK2 (SRPK2, K08831): human SRPK2
- ribosomal protein S6 kinase beta (RPS6KB, K04688): human RPS6KB1, RPS6KB2; Arabidopsis S6K2, PK1
- serine/threonine-protein kinase Nek8 (NEK8, K20877): human NEK8
- mitogen-activated protein kinase-activated protein kinase 3 (MAPKAPK3, K04444): human MAPKAPK3
- NPR/Hal family protein kinase (NPR, HAL, K28035): budding yeast SAT4, RTK1, PRR2, HAL5, PTK2, KKQ8, PTK1, NPR1, HRK1
- misshapen/NIK-related kinase (MINK, K04413): human MINK1
- homeodomain interacting protein kinase (HIPK, K08826): human HIPK3, HIPK4, HIPK1, HIPK2
- serine/threonine-protein kinase SBK (SBK, K08858): human SBK3, SBK1, SBK2
- Simplexvirus serine/threonine-protein kinase US3 (US3, K19439)
- serine/threonine-protein kinase ATR (ATR, K06640): human ATR; Arabidopsis ATR
- type VI secretion system protein ImpN (impN, K11889)
- serine/threonine-protein kinase PDIK1L (PDIK1L, CLIK1L, K17539): human PDIK1L
- eukaryotic translation initiation factor 2-alpha kinase 4 (EIF2AK4, GCN2, K16196): human EIF2AK4; budding yeast GCN2; Arabidopsis GCN2
- serine/threonine kinase 16 (STK16, K08856): human STK16; budding yeast ENV7; Arabidopsis PK3
- serine/threonine-protein kinase PRP4 (PRPF4B, K08827): human PRP4K; Arabidopsis AT1G13350, AT3G25840, AT3G53640
- serine/threonine-protein kinase ULK2 (ULK2, ATG1, K08269): human ULK3, ULK1, ULK2; budding yeast ATG1; Arabidopsis AT2G37840, AT3G53930
- serine/threonine-protein kinase Nek3 (NEK3, K20873): human NEK3
- serine/threonine-protein kinase PknG (pknG, K14949)
- mitogen-activated protein kinase kinase kinase kinase 5 (MAP4K5, KHS1, K08833): human MAP4K5
- serine/threonine kinase 19 (STK19, K08880): human WHR1; Arabidopsis AT2G20495
- serine/threonine-protein kinase PBS1 (PBS1, K13430): Arabidopsis CDG1, PBS1
- serine/threonine-protein kinase Nek1/4/5 (NEK1_4_5, K08857): human NEK5, NEK1, NEK4; Arabidopsis NEK1, NEK2, Nek7, NEK5, NEK6, NEK4, NEK3
- RAC serine/threonine-protein kinase (AKT, K04456): human AKT3, AKT1, AKT2
- MAP kinase interacting serine/threonine kinase (MKNK, MNK, K04372): human MKNK2, MKNK1
- MHC class II transactivator (CIITA, K08060): human CIITA
- mitotic checkpoint serine/threonine-protein kinase BUB1 beta (BUB1B, BUBR1, K06637): human BUB1B
- Rhadinovirus serine/threonine protein kinase (ORF36, K26514)
- 3-phosphoinositide dependent protein kinase-1 (PDPK1, K06276): human PDPK1; budding yeast PKH3, PKH1, PKH2; Arabidopsis AT3G10540, PDK1
- p21-activated kinase 3 (PAK3, MRX30, K05733): human PAK3
- proto-oncogene serine/threonine-protein kinase Pim-1 (PIM1, K04702): human PIM1
- serine/threonine-protein kinase Nek2 (NEK2, K20872): human NEK2; budding yeast KIN3
- doublecortin-like kinase 1/2 (DCLK1_2, K08805): human DCLK2, DCLK1
- serine/threonine-protein kinase SIK1 (SIK1, K19008): human SIK, SIK1
- serum/glucocorticoid-regulated kinase 2 (SGK2, K13303): human SGK2; budding yeast YPK1, YPK2
- eukaryotic translation initiation factor 2-alpha kinase 3 (EIF2AK3, PERK, K08860): human EIF2AK3
- tousled-like kinase (TLK, K08864): human TLK2, TLK1; Arabidopsis TSL
- serine/threonine protein kinase YpkA (ypkA, yopO, K23472)
- serine/threonine-protein kinase SRK2 (SNRK2, K14498): Arabidopsis SNRK2.4, SNRK2.10, SNRK2-8, SNRK2.9, SNRK2.2, OST1, SNRK2.7, SNRK2.1, SNRK2.5, SNRK2.3
- mitogen-activated protein kinase kinase kinase kinase 4 (MAP4K4, HGK, K04407): human MAP4K4
- serine/threonine protein kinase KIN1/2 (KIN1_2, K19852): budding yeast KIN1, KIN2
- PTEN induced putative kinase 1 (PINK1, K05688): human PINK1
- Simplexvirus serine/threonine-protein kinase UL13 (UL13, K19440)
- serine/threonine-protein kinase HipA (hipA, K07154): E. coli hipA
- cell division control protein CDC15 (CDC15, K06683): budding yeast CDC15
- RIO kinase 1 (RIOK1, K07178): human RIOK1; budding yeast RIO1; Arabidopsis AT2G24990, AT5G37350
- phosphoinositide-3-kinase, regulatory subunit 4 (PIK3R4, VPS15, K08333): human PIK3R4; budding yeast VPS15; Arabidopsis VPS15
- ribosomal protein S6 kinase alpha-1/2/3/6 (RPS6KA, K04373): human RPS6KA6, RPS6KA1, RPS6KA2, RPS6KA3
- serine/threonine protein kinase, bacterial (K08884)
- testis-specific serine kinase (TSSK, STK22, K08811): human TSSK2, TSSK4, TSSK3, TSSK1B, TSSK6
- calcium/calmodulin-dependent serine protein kinase (CASK, K06103): human CASK
- BR serine/threonine kinase (BRSK, K08796): human BRSK1, BRSK2
- carbon catabolite-derepressing protein kinase (SNF1, K12761): budding yeast SNF1
- leucine-rich repeat receptor-like protein kinase PEPR (PEPR, K28089): Arabidopsis PEPR2, PEPR1
- proto-oncogene serine/threonine-protein kinase mos (MOS, K04367): human MOS
- kinase suppressor of Ras 2 (KSR2, K18529): human KSR2
- serine/threonine-protein kinase TNNI3K (TNNI3K, K17535): human FPGT-TNNI3K, TNNI3K
- interleukin-1 receptor-associated kinase 4 (IRAK4, K04733): human IRAK4
- eukaryotic translation initiation factor 2-alpha kinase 2 (EIF2AK2, K16195): human EIF2AK2
- titin (TTN, K12567): human TTN
- serine/threonine-protein kinase/endoribonuclease IRE1 (ERN1, K08852): human ERN1; budding yeast IRE1; Arabidopsis IRE1A
- p21-activated kinase 1 (PAK1, K04409): human PAK1; budding yeast STE20
- serine/threonine-protein kinase CHEK1 (CHEK1, K02216): human CHEK1; budding yeast CHK1
- serine/threonine-protein kinase Nek10 (NEK10, K20879): human NEK10
- WNK lysine deficient protein kinase (WNK, PRKWNK, K08867): human WNK1, WNK4, WNK3, WNK2; Arabidopsis WNK7, WNK10, WNK1, WNK6, WNK2, WNK3, WNK5, WNK9, WNK8, AT5G55560, WNK4
- serine/threonine-protein kinase PknK (pknK, K13419)
- uncharacterized serine/threonine-protein kinase SgK494 (SGK494, K17529): human RSKR
- ribosomal protein S6 kinase alpha-5 (RPS6KA5, MSK1, K04445): human RPS6KA5

[History]
- EC 2.7.11.1 created 2005 (EC 2.7.1.37 part-incorporated 2005

[References]
- Damuni Z and Reed LJ. Purification and properties of a protamine kinase and a type II casein kinase from bovine kidney mitochondria. Arch Biochem Biophys 262:574-84 (1988) PMID:2835010
- Baggio B et al. A simple procedure for the purification of rat liver phosvitin kinase. Biochim Biophys Acta 212:515-7 (1970) PMID:5456997
- Jergil B and Dixon GH. Protamine kinase from rainbow trout testis. Partial purification and characterization. J Biol Chem 245:425-34 (1970) PMID:4312674
- Langan TA. Action of adenosine 3',5'-monophosphate-dependent histone kinase in vivo. J Biol Chem 244:5763-5 (1969) PMID:4310608
- Takeuchi M and Yanagida M. A mitotic role for a novel fission yeast protein kinase dsk1 with cell cycle stage dependent phosphorylation and localization. Mol Biol Cell 4:247-60 (1993) PMID:8485317
- Gross T et al. Functional analysis of the fission yeast Prp4 protein kinase involved in pre-mRNA splicing and isolation of a putative mammalian homologue. Nucleic Acids Res 25:1028-35 (1997) PMID:9102632
- Wang Y et al. Isolation and characterization of cDNAs for the protein kinase HIPK2. Biochim Biophys Acta 1518:168-72 (2001) PMID:11267674
